Pathway: ubiquinone biosynthesis
Organism: Phenylobacterium zucineum (strain HLK1)

Class: Cofactor biosynthesis

Member: Ubiquinone/menaquinone biosynthesis C-methyltransferase UbiE, gene ubiE (PHZ_c3426), UniProt B4RC42, EC 2.1.1.163, 2.1.1.201
  a 2-demethylmenaquinol + S-adenosyl-L-methionine = a menaquinol + S-adenosyl-L-homocysteine + H(+) [RHEA:42640]
  a 2-methoxy-6-(all-trans-polyprenyl)benzene-1,4-diol + S-adenosyl-L-methionine = a 5-methoxy-2-methyl-3-(all-trans-polyprenyl)benzene-1,4-diol + S-adenosyl-L-homocysteine + H(+) [RHEA:28286]
  Function: Methyltransferase required for the conversion of demethylmenaquinol (DMKH2) to menaquinol (MKH2) and the conversion of 2-polyprenyl-6-methoxy-1,4-benzoquinol (DDMQH2) to 2-polyprenyl-3-methyl-6-methoxy-1,4-benzoquinol (DMQH2).
  Evidence for the pathway: by sequence model
